Drugs, Chinese Herbal
Cavia porcellus, Comparative Toxicogenomics Database, MeSH D004365

Drugs, Chinese Herbal results in decreased expression of:
- EDN1 (PMID 16981460)

Drugs, Chinese Herbal results in decreased expression of protein:
- IL5 (PMID 14503063)

Effects on cell and tissue processes:
- Drugs, Chinese Herbal inhibits the reaction [Acetylcholine results in increased positive regulation of smooth muscle contraction], in Trachea, Muscle, Smooth (PMID 19363516)
